general nucleoside transport system ATP-binding protein
KEGG ortholog K23537
Symbol: nupA

## Pathways
  ABC transporters (map02010)

## Functional classification
  KEGG Orthology (KO) > Brite Hierarchies > Protein families: signaling and cellular processes > Transporters
  Transporters > ABC transporters, prokaryotic type > Saccharide, polyol, and lipid transporters > General nucleoside transporter

## Genes in model organisms
  Bacillus subtilis subsp. subtilis 168: yufO
  Pseudomonas aeruginosa PAO1: PA0136

## Cross-references
  COG: COG3845
  TC: 3.A.1.2.10 3.A.1.2.12 3.A.1.2.17 3.A.1.2.31

## References
  Martinussen J et al. Two nucleoside transporters in Lactococcus lactis with different substrate specificities. Microbiology 156:3148-57 (2010) doi:10.1099/mic.0.039818-0
